# KLF15
Organism: Homo sapiens
Identifier: Q9UIH9
Protein name: Krueppel-like factor 15

Regulation collected from pathway and interaction resources:
CREB1 (Cyclic AMP-responsive element-binding protein 1) activates KLF15 [SPIKE; PMID 20864035]
PPARG (Peroxisome proliferator-activated receptor gamma) activates KLF15 [SPIKE; PMID 20592862]
NR3C1 (Glucocorticoid receptor) induces transcription of KLF15 [ExTRI, NTNU.Curated, SIGNOR; PMID 20956975, 23508109]
hsa-miR-133b targets the mRNA of KLF15 [miRecords; PMID 19720047]
hsa-miR-376a-3p targets the mRNA of KLF15 [miRTarBase; PMID 27979415]
Binding partners, no direction known: PRKAB2 [HuRI, IntAct; PMID 24722188, 25416956, 29892012, 31515488, 32296183]; ZBTB24 [HuRI, IntAct; PMID 25416956, 29892012, 31515488, 32296183]

Intercellular roles and location: intracellular